RHEA:45972: 3-oxochol-4-en-22-oate + NADH + O2 + H(+) = 9alpha-hydroxy-3-oxochol-4-en-22-oate + NAD(+) + H2O

Left side:
- 3-oxochol-4-en-22-oate [3-oxo-23,24-bisnorchol-4-en-22-oate]: CHEBI:83777; formula C22H31O3, charge -1; SMILES C[C@H](C(=O)[O-])[C@H]1CC[C@H]2[C@@H]3CCC4=CC(=O)CC[C@]4(C)[C@H]3CC[C@]12C
- NADH [NADH(2−)]: CHEBI:57945; formula C21H27N7O14P2, charge -2; SMILES NC(=O)C1=CN([C@@H]2O[C@H](COP(=O)([O-])OP(=O)([O-])OC[C@H]3O[C@@H](n4cnc5c(N)ncnc54)[C@H](O)[C@@H]3O)[C@@H](O)[C@H]2O)C=CC1
- O2 [dioxygen]: CHEBI:15379; formula O2, charge 0; SMILES O=O
- H(+) [hydron]: CHEBI:15378; formula H, charge 1; SMILES [H+]
Right side:
- 9alpha-hydroxy-3-oxochol-4-en-22-oate [9α-hydroxy-3-oxo-23,24-bisnorchol-4-en-22-oate]: CHEBI:85550; formula C22H31O4, charge -1; SMILES C[C@H](C(=O)[O-])[C@H]1CC[C@H]2[C@@H]3CCC4=CC(=O)CC[C@]4(C)[C@@]3(O)CC[C@]12C
- NAD(+) [NAD(1−)]: CHEBI:57540; formula C21H26N7O14P2, charge -1; SMILES NC(=O)c1ccc[n+]([C@@H]2O[C@H](COP(=O)([O-])OP(=O)([O-])OC[C@H]3O[C@@H](n4cnc5c(N)ncnc54)[C@H](O)[C@@H]3O)[C@@H](O)[C@H]2O)c1
- H2O [water]: CHEBI:15377; formula H2O, charge 0; SMILES O
Reaction SMILES (left to right): [H][C@@]12CC/C3=C/C(=O)CC[C@]3(C)[C@@]1([H])CC[C@@]1(C)[C@@]2([H])CC[C@]1([H])[C@H](C)C(=O)[O-].NC(=O)C1=CN([C@@H]2O[C@H](COP(=O)([O-])OP(=O)([O-])OC[C@H]3O[C@@H](N4C=NC5=C4N=CN=C5N)[C@H](O)[C@@H]3O)[C@@H](O)[C@H]2O)C=CC1.O=O.[H+]>>[H][C@@]12CC[C@]([H])([C@H](C)C(=O)[O-])[C@@]1(C)CC[C@@]1(O)[C@@]2([H])CC/C2=C/C(=O)CC[C@@]21C.NC(=O)C1=CC=C[N+]([C@@H]2O[C@H](COP(=O)([O-])OP(=O)([O-])OC[C@H]3O[C@@H](N4C=NC5=C4N=CN=C5N)[C@H](O)[C@@H]3O)[C@@H](O)[C@H]2O)=C1.[H]O[H]
Status: approved, chemically balanced.

Enzymes curated in Swiss-Prot (1 proteins, 1 organisms):
- Mycobacterium tuberculosis (strain ATCC 25618 / H37Rv): kshA, 3-ketosteroid-9-alpha-monooxygenase, oxygenase component (P71875; physiological direction left-to-right; experimental; PMID:21987574)

Literature: PMID:21987574
